Aminoacyl-tRNA synthetases

Organism: Bacillus subtilis 168
Source: SubtiWiki functional category

Genes and their functions:
- alaS (BSU_27410): translation
   product: alanine-tRNA synthetase
   EC: 6.1.1.7
   reaction: ATP + L-alanine + tRNAAla => AMP + diphosphate + L-alanyl-tRNAAla (according to UniProt)
   essential: yes
- argS (BSU_37330): translation
   product: arginyl-tRNA synthetase
   EC: 6.1.1.19
   reaction: ATP + L-arginine + tRNAArg => AMP + diphosphate + L-arginyl-tRNAArg (according to UniProt)
   localization: cytoplasm (according to Swiss-Prot)
   essential: yes
- asnS (BSU_22360): translation
   product: asparagyl-tRNA synthetase
   EC: 6.1.1.22
   reaction: ATP + L-asparagine + tRNAAsn => AMP + diphosphate + H+ + L-asparaginyl-tRNAAsn (according to UniProt)
- aspS (BSU_27550): translation
   product: aspartyl-tRNA synthetase
   EC: 6.1.1.12
   reaction: ATP + L-aspartate + tRNAAsx => AMP + diphosphate + L-aspartyl-tRNAAsx (according to UniProt)
   modification: phosphorylated on ser/ thr/ tyr [PMID 16493705]
   essential: yes
- cysS (BSU_00940): translation
   product: cysteine-tRNA synthetase
   EC: 6.1.1.16
   reaction: ATP + L-cysteine + tRNACys => AMP + diphosphate + L-cysteinyl-tRNACys (according to UniProt)
   modification: phosphorylation on Ser-270 [PMID 17218307]
   localization: cytoplasm (according to UniProt)
   essential: yes
- gatA (BSU_06680): translation
   product: glutamyl-tRNA(Gln) amidotransferase subunit A
   EC: 6.3.5.7
   reaction: ATP + H2O + L-glutamine + L-glutamyl-tRNAGln => ADP + H+ + L-glutamate + L-glutaminyl-tRNAGln + phosphate (according to UniProt)
   essential: yes
- gatB (BSU_06690): translation
   product: glutamyl-tRNA(Gln) amidotransferase (subunit B)
   EC: 6.3.5.7
   reaction: ATP + H2O + L-glutamine + L-glutamyl-tRNAGln => ADP + H+ + L-glutamate + L-glutaminyl-tRNAGln + phosphate (according to UniProt); ATP + H2O + L-aspartyl-tRNAAsn + L-glutamine => ADP + 2 H+ + L-asparaginyl-tRNAAsn + L-glutamate + phosphate (according to UniProt)
   essential: yes
- gatC (BSU_06670): translation
   product: glutamyl-tRNA(Gln) amidotransferase (subunit C)
   EC: 6.3.5.7
   reaction: ATP + H2O + L-glutamine + L-glutamyl-tRNAGln => ADP + H+ + L-glutamate + L-glutaminyl-tRNAGln + phosphate (according to UniProt); ATP + H2O + L-aspartyl-tRNAAsn + L-glutamine => ADP + 2 H+ + L-asparaginyl-tRNAAsn + L-glutamate + phosphate (according to UniProt)
   modification: phosphorylated on Arg-3 [PMID 22517742]
   essential: yes
- gltX (BSU_00920): translation
   product: glutamyl-tRNA synthetase
   EC: 6.1.1.17
   reaction: ATP + L-glutamate + tRNAGlu => AMP + diphosphate + L-glutamyl-tRNAGlu(according to UniProt)
   localization: cytoplasm (according to UniProt)
   essential: yes
- glyQ (BSU_25270): translation
   product: glycyl-tRNA synthetase (alpha subunit)
   EC: 6.1.1.14
   reaction: ATP + glycine + tRNAGly => AMP + diphosphate + glycyl-tRNAGly (according to UniProt)
   localization: cytoplasm (according to Swiss-Prot)
   essential: yes
- glyS (BSU_25260): translation
   product: glycyl-tRNA synthetase (beta subunit)
   EC: 6.1.1.14
   reaction: ATP + glycine + tRNAGly => AMP + diphosphate + glycyl-tRNAGly (according to UniProt)
   essential: yes
- hisS (BSU_27560): translation
   product: histidyl-tRNA synthetase
   EC: 6.1.1.21
   reaction: ATP + L-histidine + tRNAHis => AMP + diphosphate + H+ + L-histidyl-tRNAHis (according to UniProt)
   localization: cytoplasm (according to Swiss-Prot)
   essential: yes
- hisZ (BSU_34930): biosynthesis of histidine
   product: regulatory subunit for ATP phosphoribosyltransferase (hisG)
   localization: cytoplasm (according to Swiss-Prot)
- ileS (BSU_15430): translation
   product: isoleucyl-tRNA synthetase
   EC: 6.1.1.5
   reaction: ATP + L-isoleucine + tRNAIle => AMP + diphosphate + L-isoleucyl-tRNAIle (according to UniProt)
   localization: cytoplasm (according to Swiss-Prot)
   essential: yes
- leuS (BSU_30320): translation
   product: leucyl-tRNA synthetase
   EC: 6.1.1.4
   reaction: ATP + L-leucine + tRNALeu => AMP + diphosphate + L-leucyl-tRNALeu (according to UniProt)
   localization: cytoplasm (according to Swiss-Prot)
   essential: yes
- lysS (BSU_00820): translation
   product: lysyl-tRNA synthetase
   EC: 6.1.1.6
   reaction: ATP + L-lysine + tRNALys => AMP + diphosphate + L-lysyl-tRNALys (according to UniProt)
   localization: cytoplasm (according to UniProt)
   essential: yes
- metS (BSU_00380): translation
   product: methionyl-tRNA synthetase
   EC: 6.1.1.10
   reaction: ATP + L-methionine + tRNAMet => AMP + diphosphate + L-methionyl-tRNAMet (according to UniProt)
   modification: phosphorylated on Ser-652 [PMID 20509597]
   localization: cytoplasm (according to Swiss-Prot)
   essential: yes
- pheS (BSU_28640): translation
   product: phenylalanyl-tRNA synthetase (alpha subunit)
   EC: 6.1.1.20
   reaction: ATP + L-phenylalanine + tRNAPhe => AMP + diphosphate + H+ + L-phenylalanyl-tRNAPhe (according to UniProt)
   localization: cytoplasm (according to Swiss-Prot)
   essential: yes
- pheT (BSU_28630): translation
   product: phenylalanyl-tRNA synthetase (beta subunit)
   EC: 6.1.1.20
   reaction: ATP + L-phenylalanine + tRNAPhe => AMP + diphosphate + H+ + L-phenylalanyl-tRNAPhe (according to UniProt)
   localization: cytoplasm (according to Swiss-Prot)
   essential: yes
- proS (BSU_16570): translation
   product: prolyl-tRNA synthetase
   EC: 6.1.1.15
   reaction: ATP + L-proline + tRNAPro => AMP + diphosphate + L-prolyl-tRNAPro (according to UniProt)
   localization: cytoplasm (according to Swiss-Prot)
   essential: yes
- serS (BSU_00130): translation
   product: seryl-tRNA-synthetase
   EC: 6.1.1.11
   reaction: ATP + L-serine + tRNA(Ser) => AMP + diphosphate + L-seryl-tRNA(Ser) (according to UniProt)
   localization: cytoplasm (according to UniProt)
   essential: yes
- thrS (BSU_28950): translation
   product: threonyl-tRNA synthetase (major)
   EC: 6.1.1.3
   reaction: ATP + L-threonine + tRNAThr => AMP + diphosphate + H+ + L-threonyl-tRNAThr (according to UniProt)
   modification: Cys573 is S-bacillithiolated by NaOCl stress [PMID 22938038]
- thrZ (BSU_37560): translation
   product: threonyl-tRNA synthetase (minor)
   EC: 6.1.1.3
   reaction: ATP + L-threonine + tRNAThr => AMP + diphosphate + H+ + L-threonyl-tRNAThr (according to UniProt)
   localization: cytoplasm (according to Swiss-Prot)
- trpS (BSU_11420): translation
   product: tryptophanyl-tRNA synthetase
   EC: 6.1.1.2
   reaction: ATP + L-tryptophan + tRNATrp => AMP + diphosphate + H+ + L-tryptophanyl-tRNATrp (according to UniProt)
   localization: cytoplasm (according to Swiss-Prot)
   essential: yes
- tyrS (BSU_29670): translation
   product: tyrosyl-tRNA synthetase (major)
   EC: 6.1.1.1
   reaction: ATP + L-tyrosine + tRNATyr => AMP + diphosphate + H+ + L-tyrosyl-tRNATyr (according to UniProt)
- tyrZ (BSU_38460): translation
   product: tyrosyl-tRNA synthetase (minor)
   EC: 6.1.1.1
   reaction: ATP + L-tyrosine + tRNATyr => AMP + diphosphate + H+ + L-tyrosyl-tRNATyr (according to UniProt); tyrZ is highly specific for L-Tyr, prevents misincorporation of D-Tyr into proteins, less processive than tyrS [PMID 25733610]
   modification: phosphorylated on Thr-311 [PMID 20509597]
   localization: cytoplasm (according to Swiss-Prot)
- valS (BSU_28090): translation
   product: valyl-tRNA synthetase
   EC: 6.1.1.9
   reaction: ATP + L-valine + tRNA(Val) => AMP + diphosphate + L-valyl-tRNA(Val) (according to UniProt)
   essential: yes
- ytpR (BSU_29820): unknown

Parent categories: Information processing > Protein synthesis, modification and degradation > Translation
